Pathway figure: Hydroxycinnamic Acid Amide Pathway in Plant Immunity
Paper: The Role of Hydroxycinnamic Acid Amide Pathway in Plant Immunity. Saifei Liu, et al. Front Plant Sci. 2022;13:922119. PMC9257175, F1

Caption: Biosynthetic pathway of HCAAs. HCAAs, hydroxycinnamic acid amides; HCAs, hydroxycinnamic acids; PAL, phenyl alanine ammonia lyase; C4H, cinnamate 4-hydroxylase; 4-CL, 4-coumarate: CoA ligase; ACT, agmatine coumaryl transferase; TyDC, tyrosine decarboxylase; THT, tyramine hydroxycinnamoyl transferase; and PHT, putrescence hydroxycinnamoyl transferase.
